Thyroid hormone biosynthesis in Mus musculus (Mouse)

Class: Hormone biosynthesis

Member: Dual oxidase 1, gene Duox1, UniProt A2AQ92, EC 1.-.-.-, 1.11.1.-, 1.6.3.1
  NADH + O2 + H(+) = H2O2 + NAD(+) [RHEA:11264]
  NADPH + O2 + H(+) = H2O2 + NADP(+) [RHEA:11260]
  NAADPH + O2 + H(+) = NAADP(+) + H2O2 [RHEA:86235]
  Regulation: The NADPH oxidase activity is calcium-dependent. It is activated by release of cellular ATP which is promoted by bacterial infection. Peroxidase activity is inhibited by aminobenzohydrazide.
  Location: Apical cell membrane; Multi-pass membrane protein
  Evidence for the pathway: curator inference
Member: Thyroid peroxidase, gene Tpo, UniProt P35419, EC 1.11.1.8
  2 iodide + H2O2 + 2 H(+) = diiodine + 2 H2O [RHEA:23336]
  [thyroglobulin]-L-tyrosine + iodide + H2O2 + H(+) = [thyroglobulin]-3-iodo-L-tyrosine + 2 H2O [RHEA:48956]
  [thyroglobulin]-3-iodo-L-tyrosine + iodide + H2O2 + H(+) = [thyroglobulin]-3,5-diiodo-L-tyrosine + 2 H2O [RHEA:48960]
  2 [thyroglobulin]-3,5-diiodo-L-tyrosine + H2O2 = [thyroglobulin]-L-thyroxine + [thyroglobulin]-dehydroalanine + 2 H2O [RHEA:48964]
  [thyroglobulin]-3-iodo-L-tyrosine + [thyroglobulin]-3,5-diiodo-L-tyrosine + H2O2 = [thyroglobulin]-3,3',5-triiodo-L-thyronine + [thyroglobulin]-dehydroalanine + 2 H2O [RHEA:48968]
  Cofactors: Ca(2+), heme b
  Location: Membrane; Single-pass type I membrane protein
